Organism: Haemophilus influenzae (strain PittGG)

Sub-pathway: L-isoleucine from 2-oxobutanoate
Step 2 of 4: Ketol-acid reductoisomerase (NADP(+)), gene ilvC (CGSHiGG_06705), UniProt A5UHH1, EC 1.1.1.86
  (2R)-2,3-dihydroxy-3-methylbutanoate + NADP(+) = (2S)-2-acetolactate + NADPH + H(+) [RHEA:22068]
  (2R,3R)-2,3-dihydroxy-3-methylpentanoate + NADP(+) = (S)-2-ethyl-2-hydroxy-3-oxobutanoate + NADPH + H(+) [RHEA:13493]
  Cofactors: Mg(2+)
  Evidence for the pathway: by sequence model
Step 3 of 4: Dihydroxy-acid dehydratase, gene ilvD (CGSHiGG_07165), UniProt A5UHP2, EC 4.2.1.9
  (2R)-2,3-dihydroxy-3-methylbutanoate => 3-methyl-2-oxobutanoate + H2O [RHEA:24809]
  (2R,3R)-2,3-dihydroxy-3-methylpentanoate => (S)-3-methyl-2-oxopentanoate + H2O [RHEA:27694]
  Cofactors: [2Fe-2S] cluster, Mg(2+)
  Evidence for the pathway: by sequence model

Pathway: L-isoleucine biosynthesis (amino-acid biosynthesis) in Haemophilus influenzae (strain PittGG).
